L-arginine biosynthesis in Methanosarcina acetivorans (strain ATCC 35395 / DSM 2834 / JCM 12185 / C2A)

Class: Amino-acid biosynthesis

Sub-pathway: L-ornithine and N-acetyl-L-glutamate from L-glutamate and N(2)-acetyl-L-ornithine (cyclic)
Step 1 of 1: Glutamate N-acetyltransferase, gene argJ (MA_3564), UniProt Q8TK55, EC 2.3.1.35
  N(2)-acetyl-L-ornithine + L-glutamate = N-acetyl-L-glutamate + L-ornithine [RHEA:15349]
  Location: Cytoplasm
  Evidence for the pathway: by sequence model

Sub-pathway: N(2)-acetyl-L-ornithine from L-glutamate
Step 2 of 4: Acetylglutamate kinase, gene argB (MA_4515), UniProt Q8THJ9, EC 2.7.2.8
  N-acetyl-L-glutamate + ATP = N-acetyl-L-glutamyl 5-phosphate + ADP [RHEA:14629]
  Location: Cytoplasm
  Evidence for the pathway: by sequence model
Step 3 of 4: N-acetyl-gamma-glutamyl-phosphate reductase, gene argC (MA_3566), UniProt Q8TK53, EC 1.2.1.38
  N-acetyl-L-glutamate 5-semialdehyde + phosphate + NADP(+) = N-acetyl-L-glutamyl 5-phosphate + NADPH + H(+) [RHEA:21588]
  Location: Cytoplasm
  Evidence for the pathway: by sequence model
Step 4 of 4: Acetylornithine aminotransferase, gene argD (MA_0119), UniProt Q8TUE8, EC 2.6.1.11
  N(2)-acetyl-L-ornithine + 2-oxoglutarate = N-acetyl-L-glutamate 5-semialdehyde + L-glutamate [RHEA:18049]
  Cofactors: pyridoxal 5'-phosphate
  Location: Cytoplasm
  Evidence for the pathway: by sequence model

Sub-pathway: carbamoyl phosphate from bicarbonate
Step 1 of 1: Carbamoyl phosphate synthase small chain, gene carA (MA_2144), UniProt Q8TNY3, EC 6.3.5.5
  hydrogencarbonate + L-glutamine + 2 ATP + H2O = carbamoyl phosphate + L-glutamate + 2 ADP + phosphate + 2 H(+) [RHEA:18633]
  L-glutamine + H2O = L-glutamate + NH4(+) [RHEA:15889]
  Function: Small subunit of the glutamine-dependent carbamoyl phosphate synthetase (CPSase). CPSase catalyzes the formation of carbamoyl phosphate from the ammonia moiety of glutamine, carbonate, and phosphate donated by ATP, constituting the first step of 2 biosynthetic pathways, one leading to arginine and/or urea and the other to pyrimidine nucleotides. The small subunit (glutamine amidotransferase) binds and cleaves glutamine to supply the large subunit with the substrate ammonia.
  Evidence for the pathway: by sequence model
Step 1 of 1: Carbamoyl phosphate synthase large chain, gene carB (MA_2143), UniProt Q8TNY4, EC 6.3.4.16, 6.3.5.5
  hydrogencarbonate + L-glutamine + 2 ATP + H2O = carbamoyl phosphate + L-glutamate + 2 ADP + phosphate + 2 H(+) [RHEA:18633]
  hydrogencarbonate + NH4(+) + 2 ATP = carbamoyl phosphate + 2 ADP + phosphate + 2 H(+) [RHEA:18029]
  Cofactors: Mg(2+), Mn(2+)
  Function: Large subunit of the glutamine-dependent carbamoyl phosphate synthetase (CPSase). CPSase catalyzes the formation of carbamoyl phosphate from the ammonia moiety of glutamine, carbonate, and phosphate donated by ATP, constituting the first step of 2 biosynthetic pathways, one leading to arginine and/or urea and the other to pyrimidine nucleotides. The large subunit (synthetase) binds the substrates ammonia (free or transferred from glutamine from the small subunit), hydrogencarbonate and ATP and carries out an ATP-coupled ligase reaction, activating hydrogencarbonate by forming carboxy phosphate which reacts with ammonia to form carbamoyl phosphate.
  Evidence for the pathway: by sequence model

Sub-pathway: L-arginine from L-ornithine and carbamoyl phosphate
Step 1 of 3: Ornithine carbamoyltransferase, gene argF (MA_3310), UniProt Q8TKT5, EC 2.1.3.3
  carbamoyl phosphate + L-ornithine = L-citrulline + phosphate + H(+) [RHEA:19513]
  Location: Cytoplasm
  Evidence for the pathway: by sequence model
Step 2 of 3: Argininosuccinate synthase, gene argG (MA_2142), UniProt Q8TNY5, EC 6.3.4.5
  L-citrulline + L-aspartate + ATP = 2-(N(omega)-L-arginino)succinate + AMP + diphosphate + H(+) [RHEA:10932]
  Location: Cytoplasm
  Evidence for the pathway: by sequence model
Step 3 of 3: Argininosuccinate lyase, gene argH (MA_1318), UniProt Q8TR65, EC 4.3.2.1
  2-(N(omega)-L-arginino)succinate = fumarate + L-arginine [RHEA:24020]
  Location: Cytoplasm
  Evidence for the pathway: by sequence model
